Curated chemical-gene interactions, Comparative Toxicogenomics Database
Organism: Apolygus lucorum

The compound results in increased activity of protein alternative form:
- TRPA1 (PMID 27038267)

Compound: allyl isothiocyanate (MeSH C004471)
